MNXR175023: xenobiotic-transporting ATPase

Reaction: kinamycin D [side 1] + H(+) [side 2] + ADP [side 2] + phosphate [side 2] = kinamycin D [side 2] + ATP [side 2] + H2O [side 2]
Mass and charge balanced. Transport between compartments.
Compounds:
- kinamycin D (MNXM1107720; chebi:31751), C22H18N2O9, charge 0, SMILES CC(=O)O[C@@H]1C2=C(C3=C(C(=O)C4=C(C=CC=C4O)C3=O)C2=[N+]=[N-])[C@H](O)[C@@H](OC(C)=O)[C@]1(C)O
- H(+) (MNXM1; mnx:PROTON), H, charge 1, SMILES [H+]
- ADP (MNXM40333; chebi:456216), C10H12N5O10P2, charge -3, SMILES NC1=NC=NC2=C1N=CN2[C@@H]1O[C@H](COP(=O)([O-])OP(=O)([O-])[O-])[C@@H](O)[C@H]1O
- phosphate (MNXM9; chebi:43474), HO4P, charge -2, SMILES [H]OP(=O)([O-])[O-]
- ATP (MNXM3; chebi:30616), C10H12N5O13P3, charge -4, SMILES NC1=NC=NC2=C1N=CN2[C@@H]1O[C@H](COP(=O)([O-])OP(=O)([O-])OP(=O)([O-])[O-])[C@@H](O)[C@H]1O
- H2O (WATER; mnx:WATER), H2O, charge 0, SMILES [H]O[H]
EC numbers: 3.6.3.44 (Transferred entry: 7.6.2.2)

The same reaction in each source database:
- ModelSEED rxn18720 (xenobiotic-transporting ATPase; 3.6.3.44-RXN.ce.metaexp.CPD-12945_CPD-12945; ATP phosphohydrolase (steroid-exporting); ATP phosphohydrolase (xenobiotic-exporting); MDR protein; P-glycoprotein; PDR protein; multidrug-resistance protein; pleiotropic-drug-resistance protein; steroid-transporting ATPase): H2O [inside] + ATP [inside] + Kinamycin D [inside] = ADP [inside] + Phosphate [inside] + H+ [inside] + Kinamycin D [outside]
